# dihydrorhizobitoxine desaturase
KEGG ortholog K22875
Symbol: rtxC
EC: 1.14.19.61

Functional classification
- KEGG Orthology (KO) > Not Included in Pathway or Brite > Unclassified: metabolism > Enzymes with EC numbers
- Enzymes > 1. Oxidoreductases > 1.14  Acting on paired donors, with incorporation or reduction of molecular oxygen > 1.14.19  With oxidation of a pair of donors resulting in the reduction of O2 to two molecules of water > 1.14.19.61  dihydrorhizobitoxine desaturase

Cross-references
- COG: COG3239

References
- Yasuta T et al. DNA sequence and mutational analysis of rhizobitoxine biosynthesis genes in Bradyrhizobium elkanii. Appl Environ Microbiol 67:4999-5009 (2001) doi:10.1128/AEM.67.11.4999-5009.2001
